Pentose phosphate pathway
Source: PANTHER, through Pathway Commons. Organism: Homo sapiens.
These relations were computed from reaction records, so a cited paper may support only one of the underlying steps.

Binary relations derived from the pathway's reactions:
- Each of HK1, HK2, HKDC1 catalyses a step that precedes the step catalysed by GPI [PMID 2241164, 8530082, 19064002].
- D-glucose 6-phosphate is consumed under control of GPI.
- glucose is consumed under control of HK1, HK2, HKDC1.
- ribitol is used to produce D-ribulose.
- glucose is used to produce D-glucose 6-phosphate.
- Each of HK1, HK2, HKDC1 controls production of D-glucose 6-phosphate.

Genes (4): GPI, HK1, HK2, HKDC1
Small molecules (4): D-glucose 6-phosphate; D-ribulose; glucose; ribitol